A drug

Properties:
Formula: C25H27FN4O3. C4H4O4
Exact mass: 566.2177
Mol weight: 566.58

Efficacy:
Antineoplastic, Angiogenesis inhibitor, Receptor tyrosine kinase inhibitor

Targets:
VEGFR1 (FLT1)
VEGFR2 (KDR)
VEGFR3 (FLT4)

Pathways of the targets:
MAPK signaling pathway (hsa04010)
VEGF signaling pathway (hsa04370)
Pathways in cancer (hsa05200)

Interactions:
Drug interaction

Class:
Antineoplastic
DG01918  Tyrosine kinase inhibitor
DG01917  Receptor tyrosine kinase inhibitor
DG03203  VEGFR inhibitor

This drug is Cediranib maleate (JAN/USAN).
KEGG drug D08883

Classification:
Anatomical Therapeutic Chemical (ATC) classification > L ANTINEOPLASTIC AND IMMUNOMODULATING AGENTS > L01 ANTINEOPLASTIC AGENTS > L01E PROTEIN KINASE INHIBITORS > L01EK Vascular endothelial growth factor receptor (VEGFR) tyrosine kinase inhibitors > L01EK02 Cediranib
Drug groups > Antineoplastic > DG01918  Tyrosine kinase inhibitor > DG01917  Receptor tyrosine kinase inhibitor > DG03203  VEGFR inhibitor > DG01360  Cediranib
Target-based classification of drugs > Protein kinases > Receptor tyrosine kinases (RTK) > VEGFR family > VEGFR1 (FLT1)
Target-based classification of drugs > Protein kinases > Receptor tyrosine kinases (RTK) > VEGFR family > VEGFR2 (KDR)
Target-based classification of drugs > Protein kinases > Receptor tyrosine kinases (RTK) > VEGFR family > VEGFR3 (FLT4)

Comment:
ATC code: L01EK02
Chemical structure group: DG01360

Cross-references:
CAS: 857036-77-2
PubChem: 96025566
LigandBox: D08883
